EC 2.7.1.214: C7-cyclitol 7-kinase (BRENDA)
Synonyms: 1-epi-valienol-7-phosphate 1-kinase, AcbU, valC, vldC
MetaCyc pathways: validamycin biosynthesis

Protein in Streptomyces hygroscopicus subsp. jinggangensis: valC (Q3T6E2) [Yu 2005, Minagawa 2007]
Natural substrates and products in Streptomyces hygroscopicus subsp. jinggangensis: ATP + validone -> ADP + validone 7-phosphate [Minagawa 2007]; ATP + valienone -> ADP + valienone 7-phosphate [Minagawa 2007]; ValC is a C7-cyclitol kinase, which phosphorylates valienone and validone, but not 2-epi-5-epi-valiolone, 5-epi-valiolone, and D-glucose, D-fructose, D-mannose, and D-mannitose, to their 7-phosphate derivatives [Minagawa 2007]
KM in Streptomyces hygroscopicus subsp. jinggangensis: 0.019 mM for valienone (pH 7.6, 28°C) [Minagawa 2007]; 0.026 mM for validone (pH 7.6, 28°C) [Minagawa 2007]
kcat in Streptomyces hygroscopicus subsp. jinggangensis: 3.5 s-1 for valienone (pH 7.6, 28°C) [Minagawa 2007]; 7.3 s-1 for validone (pH 7.6, 28°C) [Minagawa 2007]
kcat/KM in Streptomyces hygroscopicus subsp. jinggangensis: 180 mM-1 s-1 for valienone (pH 7.6, 28°C) [Minagawa 2007]; 286 mM-1 s-1 for validone (pH 7.6, 28°C) [Minagawa 2007]
Function in Streptomyces hygroscopicus subsp. jinggangensis: physiological function (the ValABC gene cluster is responsible for validamycin biosynthesis in Streptomyces hygroscopicus subsp. jinggangensis) [Yu 2005]; physiological function (inactivation of valC results in mutants that lack the ability to produce validamycin A) [Minagawa 2007]
Subunits in Streptomyces hygroscopicus subsp. jinggangensis: x * 40000, SDS-PAGE of recombinant His-tagged protein, x * 36750, calculated [Minagawa 2007]
Molecular weight in Streptomyces hygroscopicus subsp. jinggangensis: 36750 Da [Minagawa 2007]; 40000 Da [Minagawa 2007]
pH optimum in Streptomyces hygroscopicus subsp. jinggangensis: 7.6 (assay at) [Minagawa 2007]
Temperature optimum in Streptomyces hygroscopicus subsp. jinggangensis: 28 °C (assay at) [Minagawa 2007]
Cloning in Streptomyces hygroscopicus subsp. jinggangensis: expression in Escherichia coli [Yu 2005, Minagawa 2007]
Names used in Streptomyces hygroscopicus subsp. jinggangensis: valC [Yu 2005, Minagawa 2007]

Protein in Actinoplanes sp. SE50/110: Q27GS3 [Zhang 2003]
Natural substrates and products in Actinoplanes sp. SE50/110: ATP + 1-epi-valienol -> ADP + 1-epi-valienol 7-phosphate [Zhang 2003]; ATP + valienol -> ADP + valienol 7-phosphate [Zhang 2003]
Substrates and products in Actinoplanes sp. SE50/110: no substrates: 1-epi-2-epi-5-epi-valiolol, 2-epi-5-epi-valiolol, 2-epi-5-epi-valiolone, 5-epi-valiolol, 1-epi-2-epi-5-epi-valiolol [Zhang 2003]
Localisation in Actinoplanes sp. SE50/110: soluble [Zhang 2003]
Names used in Actinoplanes sp. SE50/110: 1-epi-valienol-7-phosphate 1-kinase [Zhang 2003]; AcbU [Zhang 2003]

Protein in Streptomyces hygroscopicus subsp. limoneus: vldC (Q15JG5) [Seo 2006]
Substrates and products in Streptomyces hygroscopicus subsp. limoneus: enzyme shows glucokinase activity [Seo 2006]
Function in Streptomyces hygroscopicus subsp. limoneus: physiological function (within the validamycin biosynthetic gene cluster, VldBC forms an operon of VldABC with VldA, the gene encoding 2-epi-5-epi-valiolone synthase) [Seo 2006]
Names used in Streptomyces hygroscopicus subsp. limoneus: vldC [Seo 2006]

Protein in Streptomyces hygroscopicus subsp. jinggangensis 5008: valC (Q3T6E2) [Yu 2005, Minagawa 2007]
Natural substrates and products in Streptomyces hygroscopicus subsp. jinggangensis 5008: ATP + validone -> ADP + validone 7-phosphate [Minagawa 2007]; ATP + valienone -> ADP + valienone 7-phosphate [Minagawa 2007]; ValC is a C7-cyclitol kinase, which phosphorylates valienone and validone, but not 2-epi-5-epi-valiolone, 5-epi-valiolone, and D-glucose, D-fructose, D-mannose, and D-mannitose, to their 7-phosphate derivatives [Minagawa 2007]

Protein in Streptomyces hygroscopicus subsp. limoneus KCCM 11405: vldC (Q15JG5) [Seo 2006]
Substrates and products in Streptomyces hygroscopicus subsp. limoneus KCCM 11405: enzyme shows glucokinase activity [Seo 2006]

References:
[Seo 2006] Seo, M.; Im, E.; Singh, D.; Rajkarnikar, A.; Kwon, H.; Hyun, C.; Suh, J.; Pyun, Y.; Kim, S. Characterization of D-glucose alpha -1-phosphate uridylyltransferase (VldB) and glucokinase (VldC) involved in validamycin biosynthesis of Streptomyces hygroscopicus var. limoneus KCCM 11405 (2006), J. Microbiol. Biotechnol., 16, 1311-1315.
[Yu 2005] Yu, Y.; Bai, L.; Minagawa, K.; Jian, X.; Li, L.; Li, J.; Chen, S.; Cao, E.; Mahmud, T.; Floss, H.G.; Zhou, X.; Deng, Z. Gene cluster responsible for validamycin biosynthesis in Streptomyces hygroscopicus subsp. jinggangensis 5008 (2005), Appl. Environ. Microbiol., 71, 5066-5076.
[Minagawa 2007] Minagawa, K.; Zhang, Y.; Ito, T.; Bai, L.; Deng, Z.; Mahmud, T. ValC, a new type of C7-Cyclitol kinase involved in the biosynthesis of the antifungal agent validamycin A (2007), ChemBioChem, 8, 632-641.
[Zhang 2003] Zhang, C.S.; Podeschwa, M.; Block, O.; Altenbach, H.J.; Piepersberg, W.; Wehmeier, U.F. Identification of a 1-epi-valienol 7-kinase activity in the producer of acarbose, Actinoplanes sp. SE50/110 (2003), FEBS Lett., 540, 53-57.